MNXR103719: RE2705

Reaction: nitrite (MNXM107) + Gama-tocopheroxyl radical (MNXM164787) = 5-nitro-gama-tocopherol (MNXM164347)
Not balanced or not checked.

The same reaction in each source database:
- BiGG RE2705C (RE2705): 5-nitro-gama-tocopherol = Nitrite + Gama-tocopheroxyl radical
